Organism: Drosophila melanogaster (Fruit fly)

Sub-pathway: acetoacetyl-CoA from succinyl-CoA
Step 1 of 1: Succinyl-CoA:3-ketoacid-coenzyme A transferase, mitochondrial, gene Scot, UniProt Q9W058, EC 2.8.3.5
  a 3-oxo acid + succinyl-CoA = a 3-oxoacyl-CoA + succinate [RHEA:24564] PMID:24100554
  Location: Mitochondrion
  Evidence for the pathway: experimental (PMID:24100554)

Pathway: succinyl-CoA degradation (ketone metabolism) in Drosophila melanogaster (Fruit fly).
